EC 3.6.3.40: teichoic-acid-transporting ATPase (BRENDA)
Reaction: ATP + H2O + teichoic acid/in = ADP + phosphate + teichoic acid/out
Class: Hydrolases > Acting on acid anhydrides > Acting on acid anhydrides to catalyse transmembrane movement of substances